MNXR184372: 7-methylxanthosine synthase

Reaction: S-adenosyl-L-homocysteine (MNXM1102167) = xanthosine (MNXM1103769) + S-adenosyl-L-methionine (MNXM1363767)
Not balanced or not checked.
EC numbers: 2.1.1.158 (7-methylxanthosine synthase)

The same reaction in each source database:
- ModelSEED rxn42025: S-Adenosyl-L-methionine + Xanthosine = S-Adenosyl-homocysteine
